MNXR168262: reaction in the MetaNetX namespace

Reaction: erythrodiol + oxidized [NADPH--hemoprotein reductase] + H2O = beta-amyrin + reduced [NADPH--hemoprotein reductase] + O2
Not balanced or not checked.
Compounds:
- erythrodiol (MNXM104925; chebi:67939), C30H50O2, charge 0, SMILES CC1(C)CC[C@]2(CO)CC[C@]3(C)C(=CC[C@@H]4[C@@]5(C)CC[C@H](O)C(C)(C)[C@@H]5CC[C@]43C)[C@@H]2C1
- oxidized [NADPH--hemoprotein reductase] (MNXM1090406; rheaG:11965)
- H2O (WATER; mnx:WATER), H2O, charge 0, SMILES [H]O[H]
- beta-amyrin (MNXM1077; chebi:10352), C30H50O, charge 0, SMILES CC1(C)CC[C@]2(C)CC[C@]3(C)C(=CC[C@@H]4[C@@]5(C)CC[C@H](O)C(C)(C)[C@@H]5CC[C@]43C)[C@@H]2C1
- reduced [NADPH--hemoprotein reductase] (MNXM1090405; rheaG:11964)
- O2 (MNXM735438; chebi:15379), O2, charge 0, SMILES O=O

The same reaction in each source database:
- Rhea 43072: beta-amyrin + reduced [NADPH--hemoprotein reductase] + O2 = erythrodiol + oxidized [NADPH--hemoprotein reductase] + H2O + H(+)
